# ydaO-yuaA regulon

Organism: Clostridium tetani E88
Source: RegPrecise 3
Regulator type: RNA regulatory element
Size: 2 genes in 2 operons
Method: comparative genomics reconstruction; positions are relative to the first gene's start codon

Regulated operons:
- COG0791. Element: AATACGTACTATGCT... at -131 (score 78.5). Genes: COG0791 (CTC02078): Cell wall-associated hydrolases (invasion-associated proteins).
- COG3773. Element: AATAACATAAGCCTA... at -103 (score 87.8). Genes: COG3773 (CTC02551): Cell wall hydrolyses involved in spore germination.

Biological process: Cell wall metabolism; Osmotic stress response
Regulator family: RF00379
Regulog: ydaO-yuaA - Clostridiaceae
